Mx2: innate immunity interactions
Curated in InnateDB. Organism: Mus musculus.

- Complex of 3 interactors (physical association; Mx2 dna). chromatin immunoprecipitation assay, macrophage, femur, PMID 26882544
- Complex of 45 interactors (physical association; Oasl1 dna, Irf7 dna, Fgl2 dna, Ccl5 dna, Edil3 dna, Hist1h2bb dna, Il10 dna, Rsad2 dna, Ccrn4l dna, Mx1 dna, Cd72 dna, Ifih1 dna, Cmpk2 dna, Zfp583 dna, Cbr2 dna, Oas3 dna, Mx2 dna, Gpr85 dna, Ifi27l2a dna, Bank1 dna, Olfr1230 dna, Oasl2 dna, Il27 dna, Stard6 dna, Ddx60 dna, Ddhd1 dna, Nusap1 dna, Nt5c3 dna, Rtp4 dna, Mrto4 dna, Cenpw dna, Htr2a dna, Siglec1 dna, Fbxo39 dna, Rad51 dna, Usp18 dna, Cdkn2c dna, Rdh14 dna, Plk1 dna, Ddx58 dna, Gm5129 dna, Dhx58 dna). chromatin immunoprecipitation assay, macrophage, bone marrow, PMID 22982991
- Foxo3 interacts with Mx2 (physical association; Mx2 dna). chromatin immunoprecipitation assay, macrophage, bone marrow, PMID 22982991
- Mx2 interacts with Irf8 (physical association; Mx2 dna). chromatin immunoprecipitation array, macrophage, ascites, PMID 21731497
- Stat1 interacts with Mx2 (physical association; Mx2 dna). chromatin immunoprecipitation assay, macrophage, femur, PMID 26882544
- Stat2 interacts with Mx2 (physical association; Mx2 dna). chromatin immunoprecipitation assay, macrophage, femur, PMID 26882544